An enzyme

## Reaction
  1-O-(2-amino-2-deoxy-alpha-D-glucopyranosyl)-1D-myo-inositol + L-cysteine + ATP = 1-O-[2-(L-cysteinamido)-2-deoxy-alpha-D-glucopyranosyl]-1D-myo-inositol + AMP + diphosphate

## Reactions in KEGG
  1-O-(2-Amino-2-deoxy-alpha-D-glucopyranosyl)-1D-myo-inositol + L-Cysteine + ATP <=> 1-O-[2-(L-Cysteinamido)-2-deoxy-alpha-D-glucopyranosyl]-1D-myo-inositol + AMP + Diphosphate (R09591)

## Substrates
  1-O-(2-amino-2-deoxy-alpha-D-glucopyranosyl)-1D-myo-inositol; L-cysteine; ATP

## Products
  1-O-[2-(L-cysteinamido)-2-deoxy-alpha-D-glucopyranosyl]-1D-myo-inositol; AMP; diphosphate

The enzyme described above: L-cysteine:1D-myo-inositol 2-amino-2-deoxy-alpha-D-glucopyranoside ligase
EC 6.3.1.13
Class: Ligases > Forming carbon-nitrogen bonds > Acid-D-ammonia (or amine) ligases (amide synthases)
Systematic name: L-cysteine:1-O-(2-amino-2-deoxy-alpha-D-glucopyranosyl)-1D-myo-inositol ligase (AMP-forming)
Also called: MshC; MshC ligase; Cys:GlcN-Ins ligase; mycothiol ligase

## Comment
  This enzyme is a key enzyme in the biosynthesis of mycothiol, a small molecular weight thiol found in Mycobacteria spp. and other actinomycetes. Mycothiol plays a fundamental role in these organisms by helping to provide protection from the effects of reactive oxygen species and electrophiles, including many antibiotics. The enzyme may represent a novel target for new classes of antituberculars [2].

## Orthologs
  L-cysteine:1D-myo-inositol 2-amino-2-deoxy-alpha-D-glucopyranoside ligase (mshC, K15526)

## History
  EC 6.3.1.13 created 2009

## References
  Fan F et al. Steady-state and pre-steady-state kinetic analysis of Mycobacterium smegmatis cysteine ligase (MshC). Biochemistry 46:11421-9 (2007) PMID:17848100
  Gutierrez-Lugo MT et al. Cloning, expression and rapid purification of active recombinant mycothiol ligase as B1 immunoglobulin binding domain of streptococcal protein G, glutathione-S-transferase and maltose binding protein fusion proteins in Mycobacterium smegmatis. Protein Expr Purif 50:128-36 (2006) PMID:16908186
  Tremblay LW et al. The 1.6 A crystal structure of Mycobacterium smegmatis MshC: the penultimate enzyme in the mycothiol biosynthetic pathway. Biochemistry 47:13326-35 (2008) PMID:19053270
